Mitochondrial pathway: Choline and betaine metabolism
Species: Homo sapiens
Database: MitoCarta3.0 (Rath et al. 2021, PMID:33174596)
Parent terms: is a Vitamin metabolism

Members (7):
- ALDH7A1 (aldehyde dehydrogenase 7 family member A1): (matrix)
- CHDH (choline dehydrogenase): (inner membrane)
- DMGDH (dimethylglycine dehydrogenase): (matrix)
- ETFA (electron transfer flavoprotein subunit alpha): (matrix)
- ETFB (electron transfer flavoprotein subunit beta): (matrix)
- ETFDH (electron transfer flavoprotein dehydrogenase): (inner membrane)
- SARDH (sarcosine dehydrogenase): (matrix)
